1-Alkenyl-phosphoglycerol (cpd36688) in ModelSEED biochemistry

formula C5H8O6PR, charge -2; SMILES */C=C/OC[C@@H](O)COP(=O)([O-])[O-]

Synonyms: a 1-O-(alk-1-enyl)-sn-3-phosphoglycerol; a 1-alkenylphosphoglycerol

MetaCyc 1-Alkenyl-phosphoglycerol

Formed in:
- H2O + 1-Alkenylglycerophosphocholine <=> H+ + Choline + 1-Alkenyl-phosphoglycerol (rxn40531, EC 3.1.4.39)
- H2O + 1-Alkenylglycerophosphoethanolamines <=> H+ + Aminoethanol + 1-Alkenyl-phosphoglycerol (rxn41142)
- H2O + a 2-lyso-(N-acyl)ethanolamine plasmalogen <=> H+ + N-Acylethanolamines + 1-Alkenyl-phosphoglycerol (rxn57932)
- H2O + a 2-lyso-(N-arachidonoyl)ethanolamine plasmalogen <=> H+ + Anandamide + 1-Alkenyl-phosphoglycerol (rxn60307)